Type: protein
Organism: Homo sapiens

Targets:
1. [this protein] up-regulates AKT (protein family) by binding. PMID 26084673
2. [this protein] up-regulates AKT1 by binding. PMID 26084673
3. [this protein] down-regulates the activity of MYOD/E12E47 (complex) by binding. PMID 9242638
4. [this protein] down-regulates the activity of MYOD/E2-2 (complex) by binding. PMID 9242638
5. [this protein] down-regulates the activity of MYOD/HEB (complex) by binding. PMID 9242638
6. [this protein] down-regulates the activity of MYOD1 by binding. PMID 8380166
7. [this protein] down-regulates the activity of TCF12 by binding; target in MYOD/HEB. PMID 9242638
8. [this protein] down-regulates the activity of TCF3 by binding; target in MYOD/E12E47. PMID 9242638
9. [this protein] down-regulates the activity of TCF4 by binding; target in MYOD/E2-2. PMID 9242638
10. [this protein] acts, with unknown effect, on CASK by binding. PMID 15694377

Regulator: ID1
Identifier: P41134
Protein name: DNA-binding protein inhibitor ID-1